Pathway: tricarboxylic acid cycle
Organism: Francisella tularensis subsp. holarctica (strain FTNF002-00 / FTA)

Class: Carbohydrate metabolism

Sub-pathway: succinate from succinyl-CoA (ligase route)
Step 1 of 1: Succinate--CoA ligase [ADP-forming] subunit beta, gene sucC (FTA_1639), UniProt A7NDR1, EC 6.2.1.5
  succinyl-CoA + ADP + phosphate => succinate + ATP + CoA [RHEA:17661]
  succinyl-CoA + GDP + phosphate => GTP + succinate + CoA [RHEA:22120]
  Cofactors: Mg(2+)
  Function: Succinyl-CoA synthetase functions in the citric acid cycle (TCA), coupling the hydrolysis of succinyl-CoA to the synthesis of either ATP or GTP and thus represents the only step of substrate-level phosphorylation in the TCA. The beta subunit provides nucleotide specificity of the enzyme and binds the substrate succinate, while the binding sites for coenzyme A and phosphate are found in the alpha subunit.
  Evidence for the pathway: by sequence model
